UHRF1: innate immunity interactions
Curated in InnateDB. Organism: Homo sapiens.

UHRF1 interacts with ELAVL1 (physical association; UHRF1 rna). anti bait coimmunoprecipitation, epithelial cell, cervical cancer cell line, PMID 19322201